MNXR150280: S-adenosyl-L-methionine:norephedrine N-methyltransferase

Reaction: S-adenosyl-L-homocysteine (MNXM1102167) + (1R,2S)-ephedrine (MNXM2881) = S-adenosyl-L-methionine (MNXM1363767) + (-)-norephedrine (MNXM738478)
Mass and charge balanced.
Compounds:
- S-adenosyl-L-homocysteine (MNXM1102167; chebi:57856), C14H20N6O5S, charge 0, SMILES NC1=NC=NC2=C1N=CN2[C@@H]1O[C@H](CSCC[C@H]([NH3+])C(=O)[O-])[C@@H](O)[C@H]1O
- (1R,2S)-ephedrine (MNXM2881; chebi:57295), C10H16NO, charge 1, SMILES C[NH2+][C@@H](C)[C@H](O)C1=CC=CC=C1
- S-adenosyl-L-methionine (MNXM1363767; chebi:59789), C15H23N6O5S, charge 1, SMILES C[S+](CC[C@H]([NH3+])C(=O)[O-])C[C@H]1O[C@@H](N2C=NC3=C2N=CN=C3N)[C@H](O)[C@@H]1O
- (-)-norephedrine (MNXM738478; chebi:80680), C9H13NO, charge 0, SMILES C[C@H](N)[C@H](O)C1=CC=CC=C1
EC numbers: 2.1.1.-; 2.1.1.M76

The same reaction in each source database:
- KEGG R08467 (S-adenosyl-L-methionine:norephedrine N-methyltransferase): (-)-Norephedrine + S-Adenosyl-L-methionine <=> Ephedrine + S-Adenosyl-L-homocysteine
- MetaCyc RXN-9341: S-adenosyl-L-methionine + (1R,2S)-norephedrine => (1R,2S)-ephedrine + H+ + S-adenosyl-L-homocysteine
- ModelSEED rxn39903 (S-Adenosyl-L-methionine:norephedrine N-methyltransferase): S-Adenosyl-L-methionine + (-)-Norephedrine = S-Adenosyl-homocysteine + H+ + Ephedrine
